Subunit: HLA-DRA
Organism: Homo sapiens

Complexes listed under this subunit:
HLA-DRA x4, Q5Y7D1 x4 [PDB; PDB:7n19]
D7RIG5, HLA-DRA, CD74 [PDB; PDB:7z0q]
Class II MHC: HLA-DRA, P01912 [SIGNOR]
Class II MHC: HLA-DRA, HLA-DOB [SIGNOR]
Class II MHC: HLA-DRA, HLA-DMB [SIGNOR]
HLA-DRA, HLA-DRB1, PMEL [PDB; PDB:4is6]
HLA-DRA, HLA-DRB1, ACAN [PDB; PDB:4md4]
Class II MHC: HLA-DRA, HLA-DQB1 [SIGNOR]
Class II MHC: HLA-DRA, HLA-DPB1 [SIGNOR]
Class II MHC: HLA-DRA, HLA-DQB2 [SIGNOR]
Class II MHC: HLA-DRA, HLA-DRB4 [SIGNOR]
Class II MHC: HLA-DRA, HLA-DRB3 [SIGNOR]
Class II MHC: HLA-DRA, HLA-DRB5 [SIGNOR]
HLA-DRA, HLA-DRB1, MLANA [PDB; PDB:3l6f]
HLA-DRA x2, HLA-DRB1 x2, MBP x2 [PDB; PDB:1bx2]
HLA-DRA x2, MBP x2, HLA-DRB5 x2 [PDB; PDB:1fv1]
B8YAC7 x2, HLA-DRA x2 [PDB; PDB:4h25, PDB:4h26]
HLA-DRA x2, HLA-DRB1 x2, TPI1 x2 [PDB; PDB:4e41]
INS, HLA-DRA, HLA-DRB1 [PDB; PDB:4y19, PDB:4y1a]
HLA-DRA x2, HLA-DRB1 x2, TPBG x2 [PDB; PDB:6hby]
A2BFX2 x2, HLA-DRA x2, COL2A1 x2 [PDB; PDB:7nze]
HLA-DRA x2, ITGB3 x2, HLA-DRB3 x2 [PDB; PDB:2q6w]
A0A0A1I7H6 x2, HLA-DRA x2, FGB x2 [PDB; PDB:6atz]
HLA-DRA, HLA-DRB1, CAMP [PDB; PDB:6bix, PDB:6biv]
HLA-DRA x2, HLA-DRB1 x2, SNRPN x2 [PDB; PDB:8tbp]
A0A4E9DJJ3 x2, HLA-DRA x2, CD74 x2 [PDB; PDB:7yx9]
A0A1V1IGJ9 x2, HLA-DRA x2, CD74 x2 [PDB; PDB:7yxb]
TRAC, TRBC1, HLA-DRA, HLA-DRB1, MBP [PDB; PDB:1ymm]
TRBC2, CD4, TRAC, HLA-DRA, HLA-DRB1 [PDB; PDB:3t0e]
A0A1V1IGJ9 x2, HLA-DRA x2 [PDB; PDB:9b7b, PDB:8euq]
TRBC2 x2, TRAC x2, HLA-DRA x2, HLA-DRB1 x2 [PDB; PDB:3o6f]
A0A0A1I7H6 x2, HLA-DRA x2, VIM x2 [PDB; PDB:6ati, PDB:6atf]
A0A1V1IGJ9 x3, HLA-DRA x3, TNC x3 [PDB; PDB:9nig, PDB:9nih]
HLA-DRA, HLA-DRB1, HLA-DMA, HLA-DMB [PDB; PDB:4fqx, PDB:4gbx]
TRAC x4, TRBC1 x4, HLA-DRA x4, MBP x4, HLA-DRB5 x4 [PDB; PDB:1zgl]
HLA-DRA x2, HLA-DRB1 x2, COL2A1 x2 [PDB; PDB:6nix, PDB:2fse, PDB:6bin]
Class II MHC:Antigen: CHEBI:166824, CHEBI:53000, HLA-DRA, P01912 [SIGNOR]
Class II MHC:Antigen: CHEBI:166824, CHEBI:53000, HLA-DRA, HLA-DMB [SIGNOR]
Class II MHC:Antigen: CHEBI:166824, CHEBI:53000, HLA-DRA, HLA-DOB [SIGNOR]
Class II MHC:Antigen: CHEBI:166824, CHEBI:53000, HLA-DRA, HLA-DRB4 [SIGNOR]
Class II MHC:Antigen: CHEBI:166824, CHEBI:53000, HLA-DRA, HLA-DRB5 [SIGNOR]
Class II MHC:Antigen: CHEBI:166824, CHEBI:53000, HLA-DRA, HLA-DQB1 [SIGNOR]
Class II MHC:Antigen: CHEBI:166824, CHEBI:53000, HLA-DRA, HLA-DRB1 [SIGNOR]
Class II MHC:Antigen: CHEBI:166824, CHEBI:53000, HLA-DRA, HLA-DPB1 [SIGNOR]
Class II MHC:Antigen: CHEBI:166824, CHEBI:53000, HLA-DRA, HLA-DRB3 [SIGNOR]
Class II MHC:Antigen: CHEBI:166824, CHEBI:53000, HLA-DRA, HLA-DQB2 [SIGNOR]
TRAC x4, TRBC1 x4, HLA-DRA x4, HLA-DRB1 x4, TPI1 x4 [PDB; PDB:2ian, PDB:2iam]
HLA-DRA, HLA-DRB1, FGB [PDB; PDB:6bij, PDB:6v13, PDB:6v0y, PDB:6v19, PDB:6v18, PDB:6bil, PDB:6v15, PDB:6v1a]
HLA-DRA x2, HLA-DRB1 x2, VIM x2 [PDB; PDB:6bir, PDB:4mdj, PDB:4md5, PDB:4mcz, PDB:4md0, PDB:4mdi, PDB:4mcy, PDB:8trq]
HLA-DRA x2, HLA-DRB1 x2, CD74 x2 [PDB; PDB:3pgd, PDB:3pdo, PDB:4x5w, PDB:3qxa, PDB:4aen, PDB:8vrw, PDB:3pgc, PDB:1a6a]
Class II MHC: HLA-DRA x2, HLA-DRB1 x2 [PDB, SIGNOR; PDB:4ah2, PDB:6qzc, PDB:6qza, PDB:5v4n, PDB:4x5x, PDB:5v4m, PDB:2wbj, PDB:4i5b]